Curated chemical-gene interactions, Comparative Toxicogenomics Database
Organism: Homo sapiens

The compound results in increased expression of mRNA:
- GALNT1 (PMID 29935245)

The compound results in increased expression of protein:
- NQO1 (PMID 37640247)

Interactions in context:
- the compound inhibits the reaction [TGFB1 protein results in increased expression of ACTA2 mRNA] (PMID 34752167)
- the compound inhibits the reaction [TGFB1 protein results in increased expression of ACTA2 protein] (PMID 34752167)
- the compound inhibits the reaction [N-(4-(1-benzoylpiperidin-4-yl)butyl)-3-(pyridin-3-yl)acrylamide results in increased expression of AXIN1 protein] (PMID 32005247)
- the compound affects the reaction [NAMPT protein affects the expression of CCND1 protein] (PMID 32005247)
- the compound inhibits the reaction [N-(4-(1-benzoylpiperidin-4-yl)butyl)-3-(pyridin-3-yl)acrylamide results in decreased expression of CCND1 protein] (PMID 32005247)
- 6-chloro-2,3,4,9-tetrahydro-1H-carbazole-1-carboxamide inhibits the reaction [the compound inhibits the reaction [Hydrogen Peroxide results in increased expression of CDKN1A protein]] (PMID 37640247)
- Dicumarol inhibits the reaction [the compound inhibits the reaction [Hydrogen Peroxide results in increased expression of CDKN1A protein]] (PMID 37640247)
- the compound inhibits the reaction [Hydrogen Peroxide results in increased expression of CDKN1A protein] (PMID 37640247)
- 6-chloro-2,3,4,9-tetrahydro-1H-carbazole-1-carboxamide inhibits the reaction [the compound inhibits the reaction [Hydrogen Peroxide results in increased expression of CDKN2A protein]] (PMID 37640247)
- Dicumarol inhibits the reaction [the compound inhibits the reaction [Hydrogen Peroxide results in increased expression of CDKN2A protein]] (PMID 37640247)
- the compound inhibits the reaction [Hydrogen Peroxide results in increased expression of CDKN2A protein] (PMID 37640247)
- the compound inhibits the reaction [TGFB1 protein results in increased expression of COL1A1 mRNA] (PMID 34752167)
- the compound affects the reaction [NAMPT protein affects the expression of CTNNB1 protein] (PMID 32005247)
- the compound inhibits the reaction [N-(4-(1-benzoylpiperidin-4-yl)butyl)-3-(pyridin-3-yl)acrylamide results in decreased expression of CTNNB1 protein] (PMID 32005247)
- ERCC6 gene mutant form results in decreased abundance of the compound (PMID 25440059)
- the compound inhibits the reaction [[NNT protein inhibits the reaction [NNT protein modified form results in decreased susceptibility to Cisplatin]] which results in decreased expression of FOXO4 mRNA] (PMID 36336710)
- 6-chloro-2,3,4,9-tetrahydro-1H-carbazole-1-carboxamide inhibits the reaction [the compound inhibits the reaction [[NNT protein inhibits the reaction [NNT protein modified form results in decreased susceptibility to Cisplatin]] which results in increased expression of SQSTM1 protein]] (PMID 36336710)
- the compound inhibits the reaction [[NNT protein inhibits the reaction [NNT protein modified form results in decreased susceptibility to Cisplatin]] which results in decreased expression of PPARGC1A mRNA] (PMID 36336710)
- the compound inhibits the reaction [[NNT protein inhibits the reaction [NNT protein modified form results in decreased susceptibility to Cisplatin]] which results in decreased expression of SHANK2 mRNA] (PMID 36336710)
- the compound inhibits the reaction [[NNT protein inhibits the reaction [NNT protein modified form results in decreased susceptibility to Cisplatin]] which results in increased expression of SQSTM1 protein] (PMID 36336710)
- 6-chloro-2,3,4,9-tetrahydro-1H-carbazole-1-carboxamide inhibits the reaction [the compound results in increased expression of NQO1 protein] (PMID 37640247)
- PARP1 protein affects the abundance of the compound (PMID 19426698)
- the compound inhibits the reaction [SLC47A1 protein results in increased uptake of 1-Methyl-4-phenylpyridinium] (PMID 22419765)
- the compound inhibits the reaction [SLC47A2 protein results in increased uptake of 1-Methyl-4-phenylpyridinium] (PMID 22419765)

Effects on cell and tissue processes:
- 6-chloro-2,3,4,9-tetrahydro-1H-carbazole-1-carboxamide inhibits the reaction [the compound inhibits the reaction [[NNT protein results in increased cellular response to cisplatin] which results in increased apoptotic process]], in A549 Cells (PMID 36336710)
- the compound inhibits the reaction [N-(4-(1-benzoylpiperidin-4-yl)butyl)-3-(pyridin-3-yl)acrylamide results in increased apoptotic process], in Colon, Cell Line, Tumor (PMID 32005247)
- the compound inhibits the reaction [[NNT protein results in increased cellular response to cisplatin] which results in increased apoptotic process], in A549 Cells (PMID 36336710)
- the compound inhibits the reaction [N-(4-(1-benzoylpiperidin-4-yl)butyl)-3-(pyridin-3-yl)acrylamide results in decreased cell population proliferation], in Colon, Cell Line, Tumor (PMID 32005247)
- the compound inhibits the reaction [Hydrogen Peroxide results in decreased cell redox homeostasis], in Human Umbilical Vein Endothelial Cells (PMID 37640247)
- 6-chloro-2,3,4,9-tetrahydro-1H-carbazole-1-carboxamide inhibits the reaction [the compound inhibits the reaction [[NNT protein inhibits the reaction [NNT protein modified form results in decreased susceptibility to Cisplatin]] which results in decreased cellular metabolic process]], in A549 Cells (PMID 36336710)
- the compound affects the reaction [NAMPT protein affects cellular metabolic process], in Colon, Cell Line, Tumor (PMID 32005247)
- the compound inhibits the reaction [N-(4-(1-benzoylpiperidin-4-yl)butyl)-3-(pyridin-3-yl)acrylamide results in decreased cellular metabolic process], in Colon, Cell Line, Tumor (PMID 32005247)
- the compound inhibits the reaction [[NNT protein inhibits the reaction [NNT protein modified form results in decreased susceptibility to Cisplatin]] which results in decreased cellular metabolic process], in A549 Cells (PMID 36336710)
- the compound inhibits the reaction [[N-(4-(1-benzoylpiperidin-4-yl)butyl)-3-(pyridin-3-yl)acrylamide affects NAD metabolic process] which results in decreased abundance of NAD], in Colon, Cell Line, Tumor (PMID 32005247)
- the compound inhibits the reaction [[NAMPT protein affects NAD metabolic process] which results in decreased abundance of NAD], in Colon, Cell Line, Tumor (PMID 32005247)
- the compound inhibits the reaction [[TGFB1 protein affects NAD metabolic process] which results in decreased abundance of NAD], in Hepatic Stellate Cells, Cell Line, Transformed (PMID 34752167)
- the compound inhibits the reaction [Hydrogen Peroxide results in increased positive regulation of reactive oxygen species biosynthetic process], in Human Umbilical Vein Endothelial Cells (PMID 37640247)
- 6-chloro-2,3,4,9-tetrahydro-1H-carbazole-1-carboxamide inhibits the reaction [the compound inhibits the reaction [Hydrogen Peroxide results in decreased regulation of actin cytoskeleton organization]], in Human Umbilical Vein Endothelial Cells (PMID 37640247)
- 6-hydroxy-2,5,7,8-tetramethylchroman-2-carboxylic acid inhibits the reaction [the compound inhibits the reaction [Hydrogen Peroxide results in decreased regulation of actin cytoskeleton organization]], in Human Umbilical Vein Endothelial Cells (PMID 37640247)
- Dicumarol inhibits the reaction [the compound inhibits the reaction [Hydrogen Peroxide results in decreased regulation of actin cytoskeleton organization]], in Human Umbilical Vein Endothelial Cells (PMID 37640247)
- the compound inhibits the reaction [Hydrogen Peroxide results in decreased regulation of actin cytoskeleton organization], in Human Umbilical Vein Endothelial Cells (PMID 37640247)

Compound: Nicotinamide Mononucleotide (MeSH D009537)
